A KEGG ortholog group

[Reactions catalysed]
- S-Adenosyl-L-methionine + Guanidinoacetate <=> S-Adenosyl-L-homocysteine + Creatine (R01883)

[Pathways]
- Glycine, serine and threonine metabolism (map00260)
- Arginine and proline metabolism (map00330)
- Metabolic pathways (map01100)

[Modules]
- Creatine pathway (M00047)

[Diseases]
- Guanidinoacetate methyltransferase deficiency (H00834)
- Cerebral creatine deficiency syndrome (H00849)

[Functional classification]
- Enzymes > 2. Transferases > 2.1  Transferring one-carbon groups > 2.1.1  Methyltransferases > 2.1.1.2  this ortholog

Name of this ortholog: guanidinoacetate N-methyltransferase
KEGG ortholog K00542
Symbol: GAMT
EC: 2.1.1.2

[Genes in model organisms]
- Homo sapiens (human): GAMT
- Mus musculus (house mouse): Gamt
- Rattus norvegicus (rat): Gamt
- Danio rerio (zebrafish): gamt

[Cross-references]
- GO: 0030731

[References]
- Isbrandt D and von Figura K. Cloning and sequence analysis of human guanidinoacetate N-methyltransferase cDNA. Biochim Biophys Acta 1264:265-7 (1995) PMID:8547310
